One subsystem of Ankrah2021 - Genome scale metabolic model of Drosophila gut microbe Acetobacter pomorum (BioModels MODEL2002040003), a genome-scale metabolic model of Acetobacter pomorum: 2 reactions and 2 genes.

1. Lipoyl(octanoyl) transferase
   H+ + Octanoyl-ACP (n-C8:0ACP) → acyl carrier protein + octanoate (protein bound)  (cytoplasm)
   Genes: ApDm4_0704

2. Lipoate synthase, EC 2.8.1.8
   [4Fe-4S] iron-sulfur cluster + 2 S-Adenosyl-L-methionine + H+ + Nicotinamide adenine dinucleotide + octanoate (protein bound) → [2Fe-2S] iron-sulfur cluster + 2 5'-Deoxyadenosine + 2 Fe2+ + lipoate (protein bound) + 2 L-Methionine + Nicotinamide adenine dinucleotide - reduced  (cytoplasm)
   Genes: ApDm4_0602

Subsystem: Lipoate metabolism